Ortholog: membrane-spanning 4-domains subfamily A member 5/6/7
KEGG ortholog K22191
Symbol: MS4A5_6_7

[Functional classification]
* KEGG Orthology (KO) > Brite Hierarchies > Protein families: signaling and cellular processes > Transporters
* Transporters > Other transporters > Pores ion channels

[Genes in model organisms]
* Homo sapiens (human): MS4A6E, MS4A7, MS4A6A, MS4A5
* Mus musculus (house mouse): Ms4a7, Ms4a5, Ms4a6d, Ms4a20, Ms4a19, Ms4a6b, Ms4a6c
* Rattus norvegicus (rat): Ms4a19, Ms4a20, Ms4a7, Ms4a6bl1, Ms4a6b, Ms4a6a, Ms4a5, Ms4a6c

[Cross-references]
* TC: 1.A.37.2

[References]
* Ishibashi K et al. Identification of a new multigene four-transmembrane family (MS4A) related to CD20, HTm4 and beta subunit of the high-affinity IgE receptor. Gene 264:87-93 (2001) doi:10.1016/S0378-1119(00)00598-9
